enabled by HMRA2 Scer
Organism: Saccharomyces cerevisiae S288C
Type: Gene Ontology causal activity model

Activities:
1. activity of HMRA2 [GO_REF:0000015]
   occurs in: cellular_component [GO_REF:0000015]
   part of: biological_process [GO_REF:0000015]

Gene products: HMRA2